FCN2 (ficolin (collagen/fibrinogen domain containing lectin) 2 (hucolin))
Signalling relations curated in SPIKE. Organism: Homo sapiens.

- Interacts with: CRP [PMID 17581635]